brassinosteroid biosynthesis III

Organisms with evidence: Arabidopsis thaliana
Source: PlantCyc 17.0

Identifier: PWY-2602
Pathway class: Brassinosteroid Biosynthesis
Linked pathways: (5α)-campestan-3-one -> brassinolide biosynthesis I; campesterol -> phytosterol biosynthesis (plants)
References: PMID 10398719, 15286289, 10550629, 2243100, 13276386

Summary:
The conversion of campesterol to campest-4-en-3-one is thought to be a two-step process in Arabidopsis occuring via the formation of campest-4-en-3β-ol [PMID 10398719]. Enzymes that catalyze the conversion from 3β-hydroxy-Δ5-6-steroid to 3-oxo-Δ4-5 isomerase have been reported in bacteria and mammals. In bacteria the conversion requires two separate enzymes [PMID 13276386] whereas in mammals both enzymatic activities seems to reside in one single protein [PMID 2243100]. Although the two-step conversion is generally thought to occur through a primary oxidation step followed by the rearrangement of the double bond, the opposite succession of event has not been dismissed.

Reactions in order:
1. campesterol => campest-4-en-3β-ol (EC 5.3.3.1; RXN-709)
   enzyme: Δ5-3-ketosteroid isomerase [Arabidopsis thaliana], gene not recorded
   enzyme: Δ5-Δ4-isomerase [Arabidopsis thaliana], gene not recorded; evidence: PMID 10398719, 10550629. Note: Enzymes that catalyze the conversion from 3β-hydroxyl-Δ5,6-steroids to 3-oxo-Δ4,5-steroids have been reported in bacteria and mammals. In bacteria, 3β-hydroxysteroid dehydrogenase and Δ5,6-Δ4,5-isomerase exist as two separate proteins. In mammals, however, both enzymatic activities appear to reside within a single Δ5-3βHSD protein (3β-hydroxysteroid dehydrogenase/Δ5-Δ4-isomerase) [PMID 2243100, 1944309, 2050270]. In plants, campest-4-en-3β-ol has been identified as a metabolite of campesterol in det2 mutant plants as well as detected as an endogenous sterol in Arabidopsis and C.roseus. Moreover the same study showed that campest-4-en-3β-ol was readily converted into campest-4-en-3-one. This suggests that, in plants, the conversion of campesterol into campest-4-en-3-one occurs via a first step of isomerization of Δ5,6 to Δ4,5 (Δ5,6-Δ4,5-isomerase) followed by the dehydrogenation of the 3β-hydroxy-Δ5,6 intermediate (3β-hydroxysteroid dehydrogenase). Important note: it has also been postulated that in plants this conversion may also be catalyzed by a single Δ5-3βHSD as is the case in mammals. Several proteins homologous to the mammalian Δ5-3βHSD have been identified in plants. A Δ5-3βHSD from Digitalis lanata was shown to have 3β-hydroxysteroid dehydrogenase activity (studied from the conversion of pregnenolone into isoprogesterone) but maybe lacking the isomerase activity. At the time of this review this enzyme has not been purified.
2. campest-4-en-3β-ol + NAD+ => campest-4-en-3-one + NADH + H+ (EC 1.1.1.357; RXN-710)
   enzyme: 3β-hydroxysteroid dehydrogenase [Arabidopsis thaliana], gene not recorded; evidence: PMID 10398719, 10550629. Note: Enzymes that catalyze the conversion from 3β-hydroxyl-Δ5,6-steroids to 3-oxo-Δ4,5-steroids have been reported in bacteria and mammals. In bacteria, 3β-hydroxysteroid dehydrogenase and Δ5,6-Δ4,5-isomerase exist as two separate proteins. In mammals, however, both enzymatic activities appear to reside within a single Δ5-3βHSD protein (3β-hydroxysteroid dehydrogenase/Δ5-Δ4-isomerase) [PMID 2243100, 1944309, 2050270]. In plants, campest-4-en-3β-ol has been identified as a metabolite of campesterol in det2 mutant plants as well as detected as an endogenous sterol in Arabidopsis and C.roseus. Moreover the same study showed that campest-4-en-3β-ol was readily converted into campest-4-en-3-one. This suggests that, in plants, the conversion of campesterol into campest-4-en-3-one occurs via a first step of isomerization of Δ5,6 to Δ4,5 (Δ5,6-Δ4,5-isomerase) followed by the dehydrogenation of the 3β-hydroxy-Δ5,6 intermediate (3β-hydroxysteroid dehydrogenase). Important note: it has also been postulated that in plants this conversion may also be catalyzed by a single Δ5-3βHSD as is the case in mammals. Several proteins homologous to the mammalian Δ5-3βHSD have been identified in plants. A Δ5-3βHSD from Digitalis lanata was shown to have 3β-hydroxysteroid dehydrogenase activity (studied from the conversion of pregnenolone into isoprogesterone) but maybe lacking the isomerase activity. At the time of this review no enzyme catalyzing this reaction has been purified.
   enzyme: 3β-hydroxylsteroid dehydrogenase [Arabidopsis thaliana], gene not recorded; evidence: PMID 15286289
3. campesterol + NAD+ => campest-5-en-3-one + NADH (EC 1.1.1.145; RXN-4262)
   no enzyme is linked to this step in the database
4. campest-5-en-3-one => campest-4-en-3-one (EC 5.3.3.1; RXN-4263)
   no enzyme is linked to this step in the database
5. campesterol + NAD(P)+ => campest-4-en-3-one + NAD(P)H (EC 1.1.1.51; RXN-4264)
   no enzyme is linked to this step in the database
6. H+ + campest-4-en-3-one + NADPH => (5α)-campestan-3-one + NADP+ (EC 1.3.1.22; RXN-711)
   enzyme: (24R)-24-methylcholest-4-en-3-one 5alpha-reductase [Zea mays], encoded by na1; evidence: PMID 22106275. Note: Mutants accumulate the substrate for the Arabidopsis ortholog DET2, and have greatly reduced levels of downstream brassinosteroid intermediates. Mutants have reduced plant height and feminized tassels, aka tassel seed.
   enzyme: (24R)-24-methylcholest-4-en-3-one 5α-reductase [Arabidopsis thaliana], encoded by DET2 (AT2G38050); evidence: PMID 12324600, 10398719. Note: The DET2 enzyme plays a role in brassinosteroid biosynthesis.
   enzyme: campest-4-en-3-one,NADPH:steroid 5α-reductase [Arabidopsis thaliana], encoded by DET2 (AT2G38050); evidence: PMID 12324600, 10398719. Note: The DET2 enzyme plays a role in brassinosteroid biosynthesis.
   follows step 2, 4

Genes (2): na1, DET2
